Caption: Pathways that repair SpCas9-directed DNA breaks. The pathway employed to repair Cas9 generated double-strand breaks (DSBs) is dependent on the repair factors present, level of resection, extent of homology, and cell cycle phase. If the ends of a DSB are immediately capped by Ku proteins, preventing resection, the nonhomologous end-joining pathway (NHEJ) initiates to ligate the DNA ends back together. NHEJ leads to uncontrolled insertions and deletions (indels), varying in size. Specific insertions can be incorporated through NHEJ via homologous independent targeted insertions (HITI) by supplying a double-stranded (ds) DNA donor flanked by Cas9 cleavage sites. During the M and S phase, when low levels of resection occur in the presence of 2–25 bp of homology, microhomology-mediated end-joining (MMEJ) takes place that results in small indels. During S and G2 phases, homology-directed repair (HDR) can achieve precise deletions, insertions, and edits, utilizing ss or ds donors.
Paper: Exploiting DNA Endonucleases to Advance Mechanisms of DNA Repair. Marlo K. Thompson, et al. Biology (Basel). 2021 Jun;10(6):530. PMC8232306, F3
Pathway figure: Exploiting DNA Endonucleases to Advance Mechanisms of DNA Repair
